Hypothetical scheme of the mechanism by which Dkk1 promotes osteolytic lesions in vivo
Attenuation of WNT signaling by DKK-1 and -2 regulates BMP2-induced osteoblast differentiation and expression of OPG, RANKL and M-CSF. Ken-ichi Fujita, et al. Mol Cancer. 2007;6:71-71. PMC2173906, F7

Hypothetical scheme of the mechanism by which Dkk1 promotes osteolytic lesions in vivo. A, The cellular differentiation of osteoprogenitors, which can be monitored by Osterix and ALP expression, is governed in part by Wnt3a and BMP2 signaling. BMP2, which is inhibited by Noggin, is a strong inducer of Osterix and ALP, relying on an indirect mechanism that involves p53 and Cbfa1 (not included). Wnt3a/β-catenin signaling, which is antagonized by Dkk1 (and Dkk2), can have opposing effects on osteoblast development depending on BMP2 signaling. In absence of BMP2, Wnt3a weakly promotes osteoblast differentiation through the β-catenin pathway. In presence of BMP2, Wnt3a inhibits osteoblast differentiation by down-regulating the BMP2-p53-Cbaf1-Osterix-ALP axis (thick line). The molecular mechanism of the crosstalk has not yet been elucidated. Our scheme postulates that the Dkk1-dependent inhibition of Wnt3a's positive effect on osteoprogenitors in vitro may be outweighed by the abrogation of Wnt3a's negative effect on BMP2 signaling, such that, on balance, Dkk1 enhances features of early osteoblastogenesis. B, The differentiation of osteoclasts, which is strictly dependent upon interaction of osteoclast precursors with osteoblasts, is mediated in part by signaling pathways that emanate from the binding of M-CSF and RANKL to c-Fms and RANK, respectively. Osteoblasts stimulated by BMP2 express high levels of M-CSF and RANKL (positive regulators of osteoclastogenesis) but low levels of OPG (negative regulator of osteoclastogenesis), resulting in a positive signal for osteoclast formation. Osteoblasts exposed to Wnt3a exhibit the opposite phenotype with regard to M-CSF, RANKL and OPG expression, resulting in a negative signal for osteoclast formation. Osteoclastogenesis is further dampened by Wnt3a's ability to inhibit BMP2 signaling, as indicated in panel A (thick line). Constitutive expression of Dkk1 (and Dkk2) by bone marrow-homing tumor cells (e.g., multiple myeloma) may enhance osteoclastogenesis in vivo by inhibiting Wnt3a, thus shifting the balance of Wnt3a/BMP2 co-signaling in favor of BMP2 signaling. The consequent increase in osteoclastogenesis promotes lytic bone lesions as long as the paracrine supply of Dkk1 by tumor (myeloma) cells is sustained.

Possible Homo sapiens genes, matched automatically to the figure's text: WNT3A, CTNNB1, DKK1, BMP2
